Pathway figure: Wnt pathway regulation of intestinal stem cells
Paper: Wnt pathway regulation of intestinal stem cells. Amanda T. Mah, et al. J Physiol. 2016 Sep 1;594(17):4837-4847. PMC5009769, F3
Possible Homo sapiens genes, matched automatically to the figure's text: LRP6, LRP5, LGR6, LGR5, LGR4, ZNRF3, RNF43

Caption: The transmembrane E3 ubiquitin ligases Rnf43/Znrf3 negatively regulate Wnt signalling by ubiquitinating the cytoplasmic tails of Fzds to promote their membrane clearance by endocytosis and degradation, ultimately downregulating Wnt signalling. When R‐spondins (Rspo1–4) are present, Rnf43/Znrf3 mediated degradation of Fzds is inhibited and Fzd/Lrp accumulation on the plasma membrane upregulates Wnt signalling. In an independent mechanism, Rnf43 present on the nuclear membrane interacts with and prevents LEF/TCF‐mediated transcription.
